MIBiG BGC0002964: 25-hydroxy peucemycin

Organism: Streptomyces peucetius ATCC 27952 (NCBI taxon 316280)
Biosynthetic class: PKS, Type I
Locus: CP022438, positions 1770802-1821906. Evidence linking the locus to the compound: Knock-out studies [doi:10.1007/s00253-023-12385-8]; Correlation of genomic and metabolomic data [doi:10.1007/s00253-023-12385-8]
Annotation: completeness complete, quality high, entry pending.

Compounds
- 25-hydroxy peucemycin: SMILES CC\C=C(/CC)\C=C1/COC(=O)CC2=CC(=O)C(\C=C\C(C)O)=C(O2)C(O)C(O)/C=C/1; bioactivity: anti-Gram-negative, anti-Gram-positive, anticancer; structure evidence: Mass spectrometry [doi:10.1007/s00253-023-12385-8]

Genes, in cluster order
- CGZ69_08235 (ATW52507.1): flavin reductase. predicted role: biosynthetic, additional
- CGZ69_08240 (ATW47929.1): hypothetical protein. predicted role: regulatory
- CGZ69_08245 (ATW47930.1): hypothetical protein. predicted role: biosynthetic, additional
- CGZ69_08250 (ATW47931.1): cytochrome P450. predicted role: biosynthetic, additional; domains p450
- CGZ69_08255 (ATW52508.1): cytochrome P450. predicted role: biosynthetic, additional; domains p450
- CGZ69_08260 (ATW47932.1): linA-like protein
- ccrA (CGZ69_08265, ATW47933.1): crotonyl-CoA carboxylase/reductase. predicted role: biosynthetic, additional; domain order PKS_ER
- CGZ69_08270 (ATW47934.1): thioesterase. predicted role: biosynthetic, additional; domain order Thioesterase
- CGZ69_08275: beta-ketoacyl synthase. predicted role: biosynthetic, additional; domain order PKS_Docking_Nterm - PKS_KS(Modular-KS)
- CGZ69_08280: beta-ketoacyl synthase. predicted role: biosynthetic, additional; domain order PKS_Docking_Nterm - PKS_KS(Modular-KS)
- CGZ69_08285 (ATW47935.1): hypothetical protein. predicted role: biosynthetic; domain order PKS_KS(Modular-KS) - PKS_AT - ACP - PKS_Docking_Cterm
- CGZ69_08290 (ATW47936.1): beta-ketoacyl synthase. predicted role: biosynthetic; domain order PKS_Docking_Nterm - PKS_KS(Modular-KS) - PKS_AT - PKS_DH - PKS_KR - PKS_PP - PKS_KS(Modular-KS) - PKS_AT - PKS_DH - PKS_KR - PKS_PP - PKS_Docking_Cterm
- CGZ69_08295 (ATW47937.1): beta-ketoacyl synthase. predicted role: biosynthetic; domain order PKS_KS(Hybrid-KS) - PKS_AT - ACP - PKS_KS(Modular-KS) - PKS_AT - PKS_DH - PKS_KR - ACP - PKS_KS(Modular-KS) - PKS_AT - PKS_DH - PKS_KR - PKS_PP - PKS_Docking_Cterm
- CGZ69_08300 (ATW47938.1): pristinamycin IIA synthase subunit A. predicted role: biosynthetic, additional
- CGZ69_08305 (ATW47939.1): hypothetical protein. predicted role: biosynthetic, additional
- CGZ69_08310 (ATW47940.1): TetR family transcriptional regulator
- CGZ69_08315 (ATW47941.1): Fe-S oxidoreductase

References: doi:10.1007/s00253-023-12385-8